Pathway figure: Microbiology and Biochemistry of Pesticides Biodegradation
Paper: Microbiology and Biochemistry of Pesticides Biodegradation. José Roberto Guerrero Ramírez, et al. Int J Mol Sci. 2023 Nov;24(21). PMC10649977, F3

Caption: Terbufos biodegradation: metabolic pathway—adapted and re-drawn from [310]
